MNXR137167: Aureobasidin A resistance protein

Reaction: Ceramide + 1-Phosphatidyl-myo-inositol = inositol-phosphoryl-D-ceramide
Not balanced or not checked.
Compounds:
- Ceramide (MNXM1105911; seedM:cpd00167), C19H36NO3*, charge 0, SMILES [*]C(=O)N[C@@H](CO)[C@H](O)/C=C/CCCCCCCCCCCCC
- 1-Phosphatidyl-myo-inositol (MNXM730340; seedM:cpd11822)
- inositol-phosphoryl-D-ceramide (MNXM7447; seedM:cpd16811)

The same reaction in each source database:
- ModelSEED rxn12858 (Aureobasidin A resistance protein; AUR1_1): Ceramide + 1-Phosphatidyl-myo-inositol = inositol-phosphoryl-D-ceramide
